Curated chemical-gene interactions, Comparative Toxicogenomics Database
Organism: Xenopus laevis

Interactions in context:
- the compound binds to and results in increased activity of AR.L protein (PMID 33049310)
- the compound binds to and results in increased activity of ESR1.L protein (PMID 33049310)
- the compound binds to and results in increased activity of ESR2.L protein (PMID 33049310)

Compound: 2,4-dihydroxybenzophenone (MeSH C121479)
